Curated chemical-gene interactions, Comparative Toxicogenomics Database
Organism: Oryctolagus cuniculus

The compound results in increased expression of protein:
- AQP1 (PMID 12621104)

Compound: Propylthiouracil (MeSH D011441)
